MNXR184227: reaction in the MetaNetX namespace

Reaction: ATP + Reduced-ferredoxins + Co2-MtmC-Proteins + H2O = ADP + Oxidized-ferredoxins + a [Co(I) methylamine-specific corrinoid protein] + phosphate
Mass and charge balanced.
Compounds:
- ATP (MNXM3; chebi:30616), C10H12N5O13P3, charge -4, SMILES NC1=NC=NC2=C1N=CN2[C@@H]1O[C@H](COP(=O)([O-])OP(=O)([O-])OP(=O)([O-])[O-])[C@@H](O)[C@H]1O
- Reduced-ferredoxins (MNXM681091; seedM:cpd28082), Fe2S2*8, charge 5, SMILES [*][*][Fe+2]1([*][*])S[Fe+3]([*][*])([*][*])S1
- Co2-MtmC-Proteins (MNXM731332; seedM:cpd26744), C54H78CoN14O9*2, charge 0, SMILES [*][NH2+][C@@H](CC1=CN=CN1[Co-3]123N4C5=C(CCC(N)=O)[C@](C)(CC(N)=O)C4=C(C)C4=[N+]1[C@@](C)([C@H]1[C@H](CC(N)=O)[C@@](C)(CCC(=O)NC[C@@H](C)O)C(=C(C)C6=[N+]2C(=C5)C(C)(C)[C@@H]6CCC(N)=O)N13)[C@@](C)(CC(N)=O)[C@@H]4CCC(N)=O)C([*])=O
- H2O (WATER; mnx:WATER), H2O, charge 0, SMILES [H]O[H]
- ADP (MNXM40333; chebi:456216), C10H12N5O10P2, charge -3, SMILES NC1=NC=NC2=C1N=CN2[C@@H]1O[C@H](COP(=O)([O-])OP(=O)([O-])[O-])[C@@H](O)[C@H]1O
- Oxidized-ferredoxins (MNXM588581; seedM:cpd27757), Fe2S2*8, charge 6, SMILES [*][*][Fe+3]1([*][*])S[Fe+3]([*][*])([*][*])S1
- a [Co(I) methylamine-specific corrinoid protein] (MNXM8886; metacycM:MtmC-Proteins), C54H79CoN14O9*2, charge 0, SMILES [*]N[C@@H](CC1=CNC=[N+]1[Co-4]123N4C5=C(C)C6=[N+]1C(=CC1=[N+]2C(=C(C)C2=[N+]3[C@@](C)([C@H]4[C@H](CC(N)=O)[C@@]5(C)CCC(=O)NC[C@@H](C)O)[C@@](C)(CC(N)=O)[C@@H]2CCC(N)=O)[C@@](C)(CC(N)=O)[C@@H]1CCC(N)=O)C(C)(C)[C@@H]6CCC(N)=O)C([*])=O
- phosphate (MNXM9; chebi:43474), HO4P, charge -2, SMILES [H]OP(=O)([O-])[O-]

The same reaction in each source database:
- ModelSEED rxn41743: H2O + ATP + Co2-MtmC-Proteins + Reduced-ferredoxins = ADP + Phosphate + H+ + MtmC-Proteins + Oxidized-ferredoxins
